Equation: apo-[malonate decarboxylase ACP] + 2'-(5''-triphospho-alpha-D-ribosyl)-3'-dephospho-CoA = holo-[malonate decarboxylase ACP] + diphosphate
Left side:
- apo-[malonate decarboxylase ACP]: GENERIC:10160; reactive part L-serine residue (CHEBI:29999)
- 2'-(5''-triphospho-alpha-D-ribosyl)-3'-dephospho-CoA [2'-(5-triphosphoribosyl)-3'-dephospho-CoA(6−)]: CHEBI:61378; formula C26H40N7O26P5S, charge -6; SMILES CC(C)(COP(=O)([O-])OP(=O)([O-])OC[C@H]1O[C@@H](n2cnc3c(N)ncnc32)[C@H](O[C@H]2O[C@H](COP(=O)([O-])OP(=O)([O-])OP(=O)([O-])[O-])[C@@H](O)[C@H]2O)[C@@H]1O)[C@@H](O)C(=O)NCCC(=O)NCCS
Right side:
- holo-[malonate decarboxylase ACP]: GENERIC:10161; reactive part O-[2'-(5-phosphoribosyl)-3'-dephospho-CoA]-L-serine residue (CHEBI:82683)
- diphosphate [diphosphate(3−)]: CHEBI:33019; formula HO7P2, charge -3; SMILES O=P([O-])([O-])OP(=O)([O-])O
Reaction SMILES (left to right): *N[C@@H](CO)C(*)=O.CC(C)(COP(=O)([O-])OP(=O)([O-])OC[C@H]1O[C@@H](N2C=NC3=C2N=CN=C3N)[C@H](O[C@H]2O[C@H](COP(=O)([O-])OP(=O)([O-])OP(=O)([O-])[O-])[C@@H](O)[C@H]2O)[C@@H]1O)[C@@H](O)C(=O)NCCC(=O)NCCS>>*N[C@@H](COP(=O)([O-])OC[C@H]1O[C@H](O[C@@H]2[C@H](O)[C@@H](COP(=O)([O-])OP(=O)([O-])OCC(C)(C)[C@@H](O)C(=O)NCCC(=O)NCCS)O[C@H]2N2C=NC3=C2N=CN=C3N)[C@H](O)[C@@H]1O)C(*)=O.O=P([O-])([O-])OP(=O)([O-])O
Status: approved, chemically balanced.

Enzymes curated in Swiss-Prot (17 proteins, 17 organisms):
- Klebsiella pneumoniae: mdcG (P71426; experimental; PMID:11052675)
- Azotobacter vinelandii (strain DJ / ATCC BAA-1303): mdcG (C1DNP9; by sequence model)
- Bradyrhizobium diazoefficiens (strain JCM 10833 / BCRC 13528 / IAM 13628 / NBRC 14792 / USDA 110): mdcG (Q89XP2; by sequence model)
- Klebsiella pneumoniae subsp. pneumoniae (strain ATCC 700721 / MGH 78578): mdcG (A6T8R9; by sequence model)
- Klebsiella variicola (strain 342) (Klebsiella pneumoniae): mdcG (B5XRA3; by sequence model)
- Pseudomonas aeruginosa (strain ATCC 15692 / DSM 22644 / CIP 104116 / JCM 14847 / LMG 12228 / 1C / PRS 101 / PAO1): mdcG (Q9I6S5; by sequence model)
- Pseudomonas fluorescens (strain ATCC BAA-477 / NRRL B-23932 / Pf-5): mdcG (Q4K4G0; by sequence model)
- Pseudomonas fluorescens (strain Pf0-1): mdcG (Q3K5C0; by sequence model)
- Pseudomonas putida (Arthrobacter siderocapsulatus): mdcG (Q9Z448; by sequence model)
- Pseudomonas putida (strain GB-1): mdcG (B0KQS7; by sequence model)
- Pseudomonas putida (strain W619): mdcG (B1J9E4; by sequence model)
- Pseudomonas syringae pv. tomato (strain ATCC BAA-871 / DC3000): mdcG (Q87V59; by sequence model)
- Xanthomonas campestris pv. campestris (strain 8004): mdcG (Q4UZ66; by sequence model)
- Xanthomonas campestris pv. campestris (strain ATCC 33913 / DSM 3586 / NCPPB 528 / LMG 568 / P 25): mdcG (Q8P4U3; by sequence model)
- Xanthomonas campestris pv. campestris (strain B100): mdcG (B0RN93; by sequence model)
- Xanthomonas citri pv. citri (strain 306): mdcG (Q8PPW9; by sequence model)
- Xanthomonas euvesicatoria pv. vesicatoria (strain 85-10) (Xanthomonas campestris pv. vesicatoria): mdcG (Q3BY34; by sequence model)

Literature: PMID:11052675, PMID:11052676

Enzyme classification: EC 2.7.7.66, malonate decarboxylase holo-[acyl-carrier protein] synthase
Cross-references: MetaCyc RXN-9101; KEGG R10706
Rhea entry RHEA:42644.
